Autosomal dominant keratitis
KEGG disease H01273
Also called: Hereditary keratitis
Category: Nervous system disease

Autosomal dominant keratitis (ADK) is a very rare ocular disorder characterised by corneal opacification and vascularization and by foveal hypoplasia. ADK is associated with mutations in the PAX6 gene, that is essential for ocular morphogenesis.

## Genes
- PAX6 (paired box 6)

## Pathways
- Signaling pathways regulating pluripotency of stem cells (hsa04550)

## Classification
- Human diseases in ICD-11 classification > 09 Diseases of the visual system > Disorders of the eyeball anterior segment > Disorders of the cornea > 9A7Y  Other specified disorders of the cornea

## Cross-references
- ICD-11: 9A7Y
- MeSH: C537022
- OMIM: 148190

## References
- Mirzayans F et al. Mutation of the PAX6 gene in patients with autosomal dominant keratitis. Am J Hum Genet 57:539-48 (1995) PMID:7668281
- Prosser J and van Heyningen V. PAX6 mutations reviewed. PMID:9482572
- Singh S et al. Missense mutation at the C-terminus of PAX6 negatively modulates homeodomain function. Hum Mol Genet 10:911-8 (2001) doi:10.1093/hmg/10.9.911
